MNXR129842: reaction in the MetaNetX namespace

Reaction: Val-Phe (MNXM1371137) + H2O (WATER) = L-valine (MNXM199) + L-phenylalanine (MNXM741664)
Mass and charge balanced.
Compounds:
- Val-Phe (MNXM1371137; sabiorkM:25529), C14H20N2O3, charge 0, SMILES CC(C)C(N)C(O)=NC(CC1=CC=CC=C1)C(=O)O
- H2O (WATER; mnx:WATER), H2O, charge 0, SMILES [H]O[H]
- L-valine (MNXM199; chebi:57762), C5H11NO2, charge 0, SMILES CC(C)[C@H]([NH3+])C(=O)[O-]
- L-phenylalanine (MNXM741664; chebi:58095), C9H11NO2, charge 0, SMILES [NH3+][C@@H](CC1=CC=CC=C1)C(=O)[O-]
EC numbers: 3.4.13

The same reaction in each source database:
- SABIO-RK 10573: H2O + Val-Phe = Phenylalanine + Valine
